Pharmacological Potential of Betulin as a Multitarget Compound
Pharmacological Potential of Betulin as a Multitarget Compound. Feyisayo O. Adepoju, et al. Biomolecules. 2023 Jul;13(7):1105. PMC10377123, F3

How betulin modulates the HO-1/Nrf2 signaling pathway. The antioxidant response elements (ARE) and Maf proteins work together to create a heterodimer with Nrf2 after betulin releases it from the Keap1:Nrf2 complex. This promotes the transcription of antioxidant genes while inhibiting the AhR signaling axis. By promoting the production of phase II cytoprotective enzymes and heme oxygenase-1, betulin exerts cellular antioxidant effects.

Automatic matches of the figure's words to Homo sapiens gene names (unchecked): AHR, ARNT, KEAP1, MAF, GCLM, GCLC
